Possible Homo sapiens genes, matched automatically to the figure's text: IGF1, IRS1, MTOR

Caption: Putative PGC-1-mediated mechanism of cancer-induced skeletal muscle wasting. In this model, significant down-regulation of PGC-1ß expression causes dysregulation of mitochondria, resulting in reduced ATP synthesis and increased ROS production, most likely due to PGC-1-dependent upregulation of UCPs. Meanwhile, reduced PGC-1ß gene expression levels result in a failure to down-regulate expression of FoXO3α, which normally suppresses atrogen expression and proteolysis. Insulin-stimulated IGF-1/AKT pathway signaling is also significantly attenuated. Thus, AKT does not phosphorylate FoXOs and, consequently, favors further upregulation of atrogenes, thus leading to skeletal muscle wasting. Moreover, reduced IGF-1/AKT signaling further facilitates protein translation inhibition due to mTOR inactivation which also results in cachexia. Meanwhile, PGC-1ß may affect IGF-1 and IRS-1 expression thereby producing insulin resistance in skeletal muscle. IRS-1, insulin receptor substrate 1; IGF-1, insulin-like growth factor 1; PGC-1s, peroxisome proliferator-activated receptor-γ coactivators-1; UCPs, uncoupling proteins; FoXOs, forkhead box O proteins; ROS, reactive oxygen species; TNFα, tumor necrosis factor α; NF-κB, nuclear factor-κB.
Paper: Nuclear magnetic resonance in conjunction with functional genomics suggests mitochondrial dysfunction in a murine model of cancer cachexia. CATERINA CONSTANTINOU, et al. Int J Mol Med. 2011 Nov;27(1):15-24. PMC3712618, Figure 4
Pathway figure: Putative PGC-1-mediated mechanism of cancer-induced skeletal muscle wasting
